PTGER1: innate immunity interactions
Curated in InnateDB. Organism: Homo sapiens.

- STAT5B interacts with PTGER1 (physical association; PTGER1 dna). chromatin immunoprecipitation array, CD4-positive, alpha-beta T cell, peripheral blood, PMID 24497979